AHNAK (Homo sapiens): relations recorded in Comparative Toxicogenomics Database
Gene-to-gene relations here were derived automatically, often by joining two papers through a shared chemical. They need not mean that one gene acts on the other.

AHNAK controls expression of CDH1; CDH2; VIM.
AHNAK has its expression controlled by INS [PMID 28628672]; NAT10 [PMID 35877022]; NOG [PMID 27188386].
AHNAK has its state changed by AQP7 [PMID 11972053, 32406909]; AQP9 [PMID 11972053, 19341753, 32406909]; AS3MT [PMID 28537708, 32406909]; CTSL [PMID 23968587, 32406909]; CXCL8 [PMID 25435355, 28238931]; GSTO1 [PMID 16930657, 32406909]; HSPA1A [PMID 25435355, 31730894]; OGA; PNP [PMID 12928150, 19248796, 32406909]; SLCO1B1 [PMID 16479312, 32406909].
AHNAK is affected by (-)-demecolcine [PMID 23649840]; 17beta-estradiol [PMID 14699072, 16514628, 32387340]; 3,3',5,5'-tetrabromobisphenol A [PMID 33476716]; 3-isobutyl-1-methyl-7H-xanthine [PMID 28628672]; 4,4'-sulfonyldiphenol [PMID 28628672, 30265984, 31601247, 33476716]; 5-aza-2'-deoxycytidine [PMID 23300844]; 5-fluorouracil [PMID 15352031]; Bisphenol B [PMID 34186270]; FR900359 [PMID 37730182]; Lactic Acid [PMID 30851411]; N(alpha)-methyl-L-tryptophan [PMID 31054353]; Vitamin E [PMID 19244175]; acrolein [PMID 32699268]; afimoxifene [PMID 16514628]; aflatoxin B1 [PMID 30157460]; all-trans-retinoic acid [PMID 15498508, 21934132, 23724009, 33167477]; alpha-pinene [PMID 32699268]; amiodarone [PMID 19774075]; aristolochic acid A [PMID 33212167]; arsenite(3-) [PMID 22959463, 32406909]; atrazine [PMID 22378314]; benzo[a]pyrene [PMID 19770486, 21871943, 25435355, 27901495, 30157460, 32234424]; benzo[a]pyrene diol epoxide I [PMID 19150397]; benzo[e]pyrene [PMID 30157460]; bis(2-chloroethyl) sulfide [PMID 19845377, 25102026].
AHNAK is affected by bis(2-ethylhexyl) phthalate [PMID 31163220]; bisphenol A [PMID 21786754, 25181051, 28628672, 30903817, 32387340, 33024228 and 1 more]; bisphenol F [PMID 28628672, 30265984, 33476716, 34186270]; cadmium atom [PMID 35301059]; caffeine [PMID 35688186]; calcitriol [PMID 21592394]; carcinogenic agent [PMID 22269147]; cisplatin [PMID 23300844, 27594783, 30871063]; copper(II) oxide [PMID 25470785]; copper(II) sulfate [PMID 19549813]; coumarin [PMID 35688186]; cyclosporin A [PMID 27989131]; cytarabine [PMID 21198554]; dexamethasone [PMID 28628672]; dicrotophos [PMID 28302478]; dorsomorphin [PMID 27188386]; doxorubicin [PMID 29803840]; entinostat [PMID 27188386]; enzyme inhibitor [PMID 23301498]; fulvestrant [PMID 16514628]; hexadecanoic acid [PMID 28073184]; hydroquinone O-beta-D-glucopyranoside [PMID 17103032]; indometacin [PMID 28628672]; ivermectin [PMID 32959892]; jaspamide [PMID 20388789].
AHNAK is affected by kojic acid [PMID 16595896]; leflunomide [PMID 28988120]; methapyrilene [PMID 30157460]; methylparaben [PMID 31745603]; mutagen [PMID 22269147]; ozone [PMID 32699268]; panobinostat [PMID 26272509, 27188386]; paracetamol [PMID 21420995]; phenylmercury acetate [PMID 26272509, 27188386]; quercetin [PMID 35688186]; raloxifene hydrochloride [PMID 16514628]; ribonucleotide; silicon dioxide [PMID 25895662]; tamibarotene [PMID 15498508]; temozolomide [PMID 31758290]; testosterone [PMID 21592394]; thapsigargin [PMID 19442820]; trichostatin A [PMID 24935251, 26272509, 27188386]; tunicamycin [PMID 22378314]; urethane [PMID 28818685]; valproic acid [PMID 23527032, 29154799]; volatile organic compound [PMID 32699268].
AHNAK is in a complex with G3BP1.